Regulated entity: 6-O-[alpha-D-mannosyl-(1->4)-alpha-D-glucosaminyl]-O-acyl-1-phosphatidyl-1D-myo-inositol
Type: small molecule
Organism: Homo sapiens
Identifier: CHEBI:53056

Curated causal relations that act on it:
- Glycosylphosphatidylinositol-mannosyltransferase I complex (complex: PIGM, PIGX) up-regulates the quantity of 6-O-[alpha-D-mannosyl-(1->4)-alpha-D-glucosaminyl]-O-acyl-1-phosphatidyl-1D-myo-inositol (small molecule) by chemical modification.
  Evidence (PMID 15635094; Homo sapiens): Glycosyltransferases that mediate these reactions are ER-resident multitransmembrane proteins with common characteristics, forming a superfamily of >10 enzymes. Here, we report an essential component of glycosylphosphatidylinositol-mannosyltransferase I (GPI-MT-I), which transfers the first of the four mannoses in the GPI-anchor precursors. PIG-X Associates with and Stabilizes PIG-M
- acylglucosaminylphosphatidylinositol (small molecule) up-regulates the quantity of 6-O-[alpha-D-mannosyl-(1->4)-alpha-D-glucosaminyl]-O-acyl-1-phosphatidyl-1D-myo-inositol (small molecule) as its precursor.
  Evidence (PMID 15635094; Homo sapiens): Glycosyltransferases that mediate these reactions are ER-resident multitransmembrane proteins with common characteristics, forming a superfamily of >10 enzymes. Here, we report an essential component of glycosylphosphatidylinositol-mannosyltransferase I (GPI-MT-I), which transfers the first of the four mannoses in the GPI-anchor precursors. PIG-X Associates with and Stabilizes PIG-M